Text mining of the figure suggests these Homo sapiens genes: LTBR, CD40, TRAF3, REL

Caption: Alternative pathway of NF-κB activation. In unstimulated cells, NIK is destabilized by bound TRAF3. Activation through a subset of receptors of the TNFR superfamily including the BAFFR, CD40, RANK and lymphotoxin-β R leads to the recruitment of TRAF proteins (including TRAF3) to the receptor. TRAF3 is inactivated (possibly by degradation or sequestration) and active NIK is thus released. NIK then phosphorylates and activates IKK; it also recruits NF-κB2/p100 (probably bound to RelB), which is phosphorylated by IKKα. This triggers K48 polyubiquitination of p100 mediated by β TrCP E3 ubiquitin ligase and subsequent proteasomal processing to yield the mature subunit p52. Predominantly RelB/p52 heterodimers are generated, which migrate to the nucleus. The classical pathway is also activated through these receptors with some receptors (BAFFR) activating less strongly than others. Unlike TNFR (Figure 2), BAFFR signaling is associated only with survival functions. BAFFR, B-cell activating factor receptor; IKK, IκB kinase; LT, lymphotoxin; NF-κB, nuclear factor-κB; NIK, NF-κB-inducing kinase; RANK, receptor activator of NF-κB; TNFR, tumor necrosis factor receptor; TRAF, TNF receptor-associated factor.
Paper: The roles of the classical and alternative nuclear factor-kappaB pathways: potential implications for autoimmunity and rheumatoid arthritis. Keith D Brown, et al. Arthritis Res Ther. 2008;10(4):212-212. PMC2575629, F3
Pathway figure: Alternative pathway of NFKB activation
